1,4-dihydroxy-2-naphthoate biosynthesis in Mycobacterium tuberculosis (strain ATCC 25618 / H37Rv)

Class: Quinol/quinone metabolism

Sub-pathway: 1,4-dihydroxy-2-naphthoate from chorismate
Step 1 of 7: Putative isochorismate synthase MenF, gene menF (Rv3215), UniProt P9WFW9, EC 5.4.4.2
  chorismate = isochorismate [RHEA:18985]
  Cofactors: Mg(2+)
  Function: Catalyzes the conversion of chorismate to isochorismate.
  Evidence for the pathway: by similarity
Step 2 of 7: 2-succinyl-5-enolpyruvyl-6-hydroxy-3-cyclohexene-1-carboxylate synthase, gene menD (Rv0555), UniProt P9WK11, EC 2.2.1.9
  isochorismate + 2-oxoglutarate + H(+) = 5-enolpyruvoyl-6-hydroxy-2-succinyl-cyclohex-3-ene-1-carboxylate + CO2 [RHEA:25593]
  Cofactors: Mg(2+), Mn(2+), thiamine diphosphate
  Evidence for the pathway: by sequence model
Step 4 of 7: o-succinylbenzoate synthase, gene menC (Rv0553), UniProt P9WJP3, EC 4.2.1.113
  (1R,6R)-6-hydroxy-2-succinyl-cyclohexa-2,4-diene-1-carboxylate = 2-succinylbenzoate + H2O [RHEA:10196]
  Cofactors: a divalent metal cation
  Function: Converts 2-succinyl-6-hydroxy-2,4-cyclohexadiene-1-carboxylate (SHCHC) to 2-succinylbenzoate (OSB).
  Evidence for the pathway: by sequence model
Step 5 of 7: Probable 2-succinylbenzoate--CoA ligase, gene menE (Rv0542c), UniProt P9WQ39, EC 6.2.1.26
  2-succinylbenzoate + ATP + CoA = 2-succinylbenzoyl-CoA + AMP + diphosphate [RHEA:17009]
Step 6 of 7: 1,4-dihydroxy-2-naphthoyl-CoA synthase, gene menB (Rv0548c), UniProt P9WNP5, EC 4.1.3.36
  2-succinylbenzoyl-CoA + H(+) = 1,4-dihydroxy-2-naphthoyl-CoA + H2O [RHEA:26562] PMID:12909628, PMID:20643650, PMID:21830810
  Evidence for the pathway: by sequence model
